Olfr180 (MGI:MGI:3030014)
Organism: Mus musculus
Type: Gene Ontology causal activity model

Annotated activities:
- Or5k16 acts causally upstream of or within G protein-coupled receptor signaling pathway [PMID 14611657]
- Or5k16 acts causally upstream of or within sensory perception of smell [PMID 14611657]
- Or5k16 has olfactory receptor activity [PMID 14611657]
Other statements:
- Or5k16 (located in membrane) [PMID 14611657]